Drug group: Ensartinib
KEGG drug group DG02996

Class
Antineoplastic
DG01918  Tyrosine kinase inhibitor
DG03136  ALK inhibitor
Metabolizing enzyme substrate
DG01633  CYP3A/CYP3A4 substrate

Members
D11346  Ensartinib (USAN)
D11356  Ensartinib hydrochloride (USAN)  <US>
